EC 3.5.2.20: isatin hydrolase

Class: Hydrolases (EC 3.-.-.-) > Acting on carbon-nitrogen bonds, other than peptide bonds (EC 3.5.-.-) > In cyclic amides (EC 3.5.2.-)
Reaction catalysed:
- isatin + H2O = isatinate + H(+)
Rhea reactions: isatin + H2O = isatinate + H(+) (RHEA:43232)
Comments:
- This enzyme, found in several bacterial species, is involved in the degradation of indole-3-acetic acid.
Cofactors recorded on its proteins: Mn(2+) (1)

Swiss-Prot proteins (1 in 1 organisms):
- Roseibium aggregatum (strain ATCC 25650 / DSM 13394 / JCM 20685 / NBRC 16684 / NCIMB 2208 / IAM 12614 / B1) (Stappia aggregata): SIAM614_09648 (A0NLY7)
